Type: synthetic organic

Targets:
μ receptor [OPRM1] (agonist, partial agonist; pKi 7.8; human; PMID 30158150)
NOP receptor [OPRL1] (agonist, partial agonist; pKi 8.4; human; PMID 30158150)

Ligand: AT-121